# T-box(Gly) regulon

Organism: Streptococcus dysgalactiae subsp. equisimilis GGS_124
Source: RegPrecise 3
Regulator type: RNA regulatory element
Size: 3 genes in 1 operons
Method: comparative genomics reconstruction; positions are relative to the first gene's start codon

Regulated operons:
- glyQ-glyS-ylaC. Element: CTAAACTAGACTCTA... at -341 (score 47.4). Genes: glyQ (SDEG_1746): Glycyl-tRNA synthetase alpha chain (EC 6.1.1.14); glyS (SDEG_1745): Glycyl-tRNA synthetase beta chain (EC 6.1.1.14); ylaC (SDEG_1744): hypothetical protein.

Biological process: Amino acid metabolism
Effector: Gly-tRNA
Regulator family: RF00230
Regulog: T-box(Gly) - Streptococcaceae
